One subsystem of OptFlux repository model iSO783, a genome-scale metabolic model of Shewanella oneidensis MR-1: 14 reactions and 19 genes.

reaction | equation | compartment | EC | gene rule | PMID
fructose bisphosphate aldolase | D Fructose 1 6 bisphosphate ⇌ Dihydroxyacetone phosphate + Glyceraldehyde 3 phosphate | cytosol | 4.1.2.13 | SO0933 | -
triose phosphate isomerase | Dihydroxyacetone phosphate ⇌ Glyceraldehyde 3 phosphate | cytosol | 5.3.1.1 | SO1200 | -
glyceraldehyde 3 phosphate dehydrogenase NAD | Glyceraldehyde 3 phosphate + NAD+ + Phosphate ⇌ 3 Phospho D glyceroyl phosphate + H + Nicotinamide adenine dinucleotide reduced | cytosol | 1.2.1.12 | SO0538 or SO2345 or SO2347 | -
phosphoglycerate kinase | 3 Phospho D glyceroyl phosphate + ADP ⇌ 3 Phospho D glycerate + ATP | cytosol | 2.7.2.3 | SO0932 | -
phosphoglycerate mutase | 3 Phospho D glycerate ⇌ D Glycerate 2 phosphate | cytosol | 5.4.2.1 | SO0049 | -
enolase | D Glycerate 2 phosphate ⇌ H2O + Phosphoenolpyruvate | cytosol | 4.2.1.11 | SO3440 | -
pyruvate kinase | ADP + H + Phosphoenolpyruvate → ATP + Pyruvate | cytosol | 2.7.1.40 | SO2491 | -
pyruvate dehydrogenase | CoA + NAD+ + Pyruvate → Acetyl CoA + CO2 + Nicotinamide adenine dinucleotide reduced | cytosol | 1.2.1.51 | SO0424 and SO0425 and SO0426 | -
phosphoenolpyruvate synthase | ATP + H2O + Pyruvate → AMP + 2 H + Phosphoenolpyruvate + Phosphate | cytosol | 2.7.9.2 | SO2644 | -
fructose bisphosphatase | D Fructose 1 6 bisphosphate + H2O → D Fructose 6 phosphate + Phosphate | cytosol | 3.1.3.11 | SO3991 | -
glucose 6 phosphate isomerase | D Glucose 6 phosphate ⇌ D Fructose 6 phosphate | cytosol | 5.3.1.9 | SO3547 | -
glycogen phosphorylase | glycogen + Phosphate → D Glucose 1 phosphate | cytosol | 2.4.1.1 | SO1496 and SO1495 | -
glucose 1 phosphate adenylyltransferase | ATP + D Glucose 1 phosphate + H → ADPglucose + Diphosphate | cytosol | 2.7.7.27 | SO1498 | -
glycogen synthase ADPGlc | ADPglucose → ADP + glycogen + H | cytosol | 2.4.1.21 | SO1499 | -

Subsystem: GlycolysisGluconeogenesis